Regulon: LtbR regulon
Organism: Streptomyces scabiei 87.22
Source: RegPrecise 3
Regulator type: Transcription factor
Regulation mode: repressor
Size: 3 genes in 2 operons
Method: comparative genomics reconstruction; positions are relative to the first gene's start codon
Biological process: Leucine biosynthesis
Regulator family: IclR
Regulator locus tag: SCAB_26621
Regulog: LtbR - Streptomycetaceae

Regulated operons:
Operon ltbR
  Site: CGTTTCACAGAGTGAGACG at -167 (score 6.8)
  ltbR (SCAB_26621): Leucine and tryptophan biosynthesis transcriptional regulator LtbR, IclR family
Operon leuC-leuD
  Site: CGTCTCACTCTGTGAAACG at -185 (score 6.8)
  leuC (SCAB_26611): 3-isopropylmalate dehydratase large subunit (EC 4.2.1.33)
  leuD (SCAB_26601): 3-isopropylmalate dehydratase small subunit (EC 4.2.1.33)
